Toll-like receptor (TLR) activation
Translational Mini-Review Series on Immunology of Vascular Disease: Inflammation, infections and Toll-like receptors in cardiovascular disease. J R Ward, et al. Clin Exp Immunol. 2009 Jun;156(3):386-394. PMC2691965, F2

Toll-like receptor (TLR) activation. TLRs are activated by a number of different agonists, and are expressed either on the cell membrane or intracellularly on the membranes of endosomes. The extracellular receptors TLR-1, -2, -4, -5 and -6 respond predominantly to bacterial products as well as some endogenous agonists, whereas the intracellular receptors TLR-3, -7, -8 and -9 respond to nucleotides of viral and bacterial origin. The figure also shows a very simplified TLR signalling pathway, showing how many structurally different agonists can induce activation of similar pathways.

Possible Homo sapiens genes, matched automatically to the figure's text: TLR2, TLR1, TLR4, TLR6, CD14, TLR5, TIRAP, MYD88, TLR7, TLR3, TRAF6, IRF3
